Transport between c and ce in Rhodotorula toruloides
Subsystem of rhto, a genome-scale metabolic model of Rhodotorula toruloides. It holds 2 reactions.

1. linoleate transport, cytoplasm-cell envelope (t_1670)
   linoleate [cytoplasm] <-> linoleate [cell envelope]

2. linolenate transport, cytoplasm-cell envelope (t_1676)
   linolenate [cytoplasm] <-> linolenate [cell envelope]